alpha-N-acetylgalactosaminide alpha-2,6-sialyltransferase (sialyltransferase 7B)
KEGG ortholog K06616
Symbol: ST6GALNAC2
EC: 2.4.3.3

Reactions catalysed:
CMP-N-acetylneuraminate + Sialyl T antigen <=> CMP + G00027 (R05914)
CMP-N-acetylneuraminate + Thomsen-Friedenreich antigen <=> CMP + G10794 (R12704)

Pathways:
Mucin type O-glycan biosynthesis (map00512)
Metabolic pathways (map01100)

Functional classification:
KEGG Orthology (KO) > Brite Hierarchies > Protein families: metabolism > Glycosyltransferases
Enzymes > 2. Transferases > 2.4  Glycosyltransferases > 2.4.3  Sialyltransferases > 2.4.3.3  alpha-N-acetylgalactosaminide alpha-2,6-sialyltransferase
Glycosyltransferases > Terminal extension > Sialyltransferase
Glycosyltransferase reactions [br08203.html] > Sialyltransferase reactions

Genes in model organisms:
Homo sapiens (human): ST6GALNAC2
Mus musculus (house mouse): St6galnac2
Rattus norvegicus (rat): St6galnac2
Danio rerio (zebrafish): st6galnac2, st6galnac

Cross-references:
GO: 0001665
CAZy: GT29

References:
Samyn-Petit B et al. Molecular cloning and functional expression of human ST6GalNAc II. Molecular expression in various human cultured cells. Biochim Biophys Acta 1474:201-11 (2000) doi:10.1016/s0304-4165(00)00020-9
